# plasma membrane transmembrane
Organism: Homo sapiens
Source: CSPA, locational category of intercellular communication

Members (768):
ABCA7, ABCA8, ABCB1, ABCC1, ACE, ACKR3, ACP2, ACVR1, ACVR2A, ACVR2B, ADAM10, ADAM12, ADAM15, ADAM17, ADAM19, ADAM22, ADAM8, ADAM9, ADGRA2, ADGRA3, ADGRE2, ADGRE3, ADGRE5, ADGRF1, ADGRF5, ADGRG1, ADGRG2, ADGRG6, ADGRL2, ADGRL4, ADORA1, ADRA2A, ADRA2C, ADRB2, AGTR1, AGTR2, ALCAM, AMIGO1, AMIGO2, ANO5, ANO6, ANO9, ANPEP, ANTXR1, APCDD1, APLNR, APLP1, APLP2, AREG, ARSF
ASIC1, ATP1A1, ATP1A3, ATP1B1, ATP1B2, ATP1B3, ATP6AP1, ATP6V0A2, ATRAID, ATRN, AXL, BACE1, BCAM, BMPR2, BSG, BST2, BTLA, BTN2A1, BTN3A3, C11orf24, C1orf159, CA12, CACHD1, CACNA2D1, CACNA2D2, CADM1, CADM2, CADM3, CADM4, CALCRL, CANX, CASD1, CCR4, CCR7, CD101, CD163, CD164, CD180, CD19, CD1B, CD1C, CD1D, CD2, CD200, CD200R1, CD22, CD226, CD244, CD27, CD274
CD276, CD28, CD302, CD33, CD34, CD3G, CD4, CD40, CD40LG, CD44, CD46, CD47, CD48, CD5, CD58, CD6, CD63, CD68, CD7, CD74, CD79A, CD79B, CD80, CD83, CD84, CD86, CD96, CDCP1, CDH1, CDH10, CDH11, CDH15, CDH17, CDH19, CDH2, CDH3, CDH4, CDH5, CDH6, CDH8, CDH9, CDON, CEACAM1, CEACAM6, CELSR1, CELSR2, CELSR3, CHL1, CHRNA3, CLCA2
CLDN12, CLEC12A, CLEC14A, CLEC2D, CLEC5A, CLMP, CMKLR1, CNNM2, CNNM3, CNNM4, CNR2, CNTFR, CNTN1, CNTN3, CNTNAP1, CNTNAP2, CPD, CPM, CR1, CR2, CRB2, CRIM1, CRLF2, CSF1, CSF2RA, CSF2RB, CSPG4, CSPG5, CXADR, CXCL16, CXCR1, CXCR3, CXCR5, CYBB, CYSLTR1, DAG1, DCBLD1, DCBLD2, DCHS1, DCT, DDR2, DGCR2, DMXL2, DNER, DPEP1, DSC2, DSG2, ECE1, EDNRA, EFNA4
EFNA5, EFNB1, EFNB2, EFNB3, EGFR, ELAPOR2, ELFN1, ELFN2, EMB, EMC1, ENG, ENPP1, ENPP3, ENPP4, EPCAM, EPHA1, EPHA2, EPHA3, EPHA4, EPHA5, EPHB1, EPHB2, EPHB3, EPHB4, ERBB2, ERBB3, ESAM, EVI2A, EXTL2, F11R, F2R, F2RL3, F3, FAM171A1, FAM171A2, FAM174A, FAM174B, FAS, FAT1, FAT3, FAT4, FCAR, FCER2, FCGR1A, FCGR2A, FCGR2B, FCGR3A, FCGR3B, FCGRT, FCRL2
FCRL3, FCRL5, FCRL6, FGFR1, FGFR2, FGFR3, FGFR4, FGFRL1, FGL2, FLRT1, FLRT2, FLT1, FLT3, FLT4, FNDC5, FOLR1, FRAS1, FREM2, FZD4, GABRA2, GABRB3, GALNT1, GFRA1, GLG1, GLMP, GP5, GPC1, GPC4, GPM6B, GPNMB, GPR107, GPR132, GPR174, GPR176, GPR39, GPR65, GPRC5A, GRIA2, GRID1, GRIK3, HEG1, HEPACAM, HEPACAM2, HFE, HHLA2, HLA-A, HLA-B, HLA-C, HLA-DPA1, HLA-DPB1
HLA-DQA1, HLA-DQA2, HLA-DQB1, HLA-DQB2, HLA-DRA, HLA-DRB1, HLA-DRB3, HLA-DRB4, HLA-DRB5, HLA-E, HLA-F, HTR1D, HTR2B, ICAM1, ICAM2, ICAM3, ICAM5, ICOSLG, IFNAR1, IFNAR2, IFNGR1, IGDCC4, IGF1R, IGF2R, IGSF1, IGSF3, IGSF8, IL10RA, IL10RB, IL13RA1, IL13RA2, IL17RA, IL17RB, IL17RD, IL18R1, IL1R1, IL1R2, IL1RAP, IL1RL2, IL27RA, IL2RA, IL2RB, IL2RG, IL3RA, IL4R, IL5RA, IL6ST, IL7R, INSR, ITFG1
ITGA1, ITGA10, ITGA11, ITGA2, ITGA2B, ITGA3, ITGA4, ITGA5, ITGA6, ITGA7, ITGA8, ITGA9, ITGAE, ITGAL, ITGAM, ITGAV, ITGAX, ITGB1, ITGB2, ITGB3, ITGB4, ITGB5, ITGB6, ITGB7, ITGB8, ITM2B, JAG1, JAG2, JAM2, JAM3, JAML, KCNA3, KIR2DL3, KIR2DL5A, KIR2DS1, KIR2DS4, KIR3DL1, KIRREL1, KIT, KITLG, KLRG1, L1CAM, LAIR1, LAMP1, LAMP2, LAMP3, LDLR, LEPR, LIFR, LILRA1
LILRA5, LILRB1, LMAN2, LMAN2L, LNPEP, LPAR5, LRFN1, LRP1, LRP10, LRP11, LRP12, LRP1B, LRP2, LRP4, LRP5, LRRC15, LRRC25, LRRC32, LRRC4B, LRRN1, LRRN4CL, LSAMP, LTB4R, LTBR, LY6K, LY75, LY9, LYPD3, M6PR, MCAM, MCOLN1, MEGF8, MERTK, MET, MFAP3, MFAP3L, MFSD4B, MIA3, MICA, MICB, MILR1, MME, MMGT1, MOXD1, MPIG6B, MPZ, MPZL1, MPZL2, MR1, MRC1
MRC2, MRGPRF, MS4A1, MST1R, MUC16, MUC4, MXRA8, MYOF, NAGPA, NCAM1, NCAM2, NCLN, NCR3LG1, NCSTN, NECTIN1, NECTIN2, NECTIN3, NEGR1, NEO1, NEU1, NFASC, NLGN1, NLGN2, NLGN4X, NMUR1, NOMO3, NOTCH1, NOTCH2, NPC1, NPR1, NPR2, NPR3, NPTN, NPY1R, NRCAM, NRP1, NRP2, NT5E, NTRK1, NTRK2, NTRK3, NTSR1, NUP210, OLR1, OSMR, OSTM1, P2RX7, P2RY10, P2RY11, P2RY8
PANX1, PARM1, PCDH1, PCDH15, PCDH17, PCDH18, PCDH19, PCDH20, PCDH7, PCDH9, PCDHA10, PCDHA11, PCDHA6, PCDHGA12, PCDHGA8, PCDHGA9, PCDHGB1, PCDHGB4, PCDHGB5, PCDHGB7, PCDHGC3, PCDHGC5, PDCD1, PDCD1LG2, PDGFRA, PDGFRB, PEAR1, PECAM1, PGAP6, PI16, PIEZO1, PIGT, PILRA, PKHD1L1, PLA2R1, PLPP1, PLPP3, PLVAP, PLXDC1, PLXNA1, PLXNA2, PLXNA3, PLXNA4, PLXNB1, PLXNB2, PLXNB3, PLXNC1, PLXND1, PMEL, PMEPA1
PODXL, PODXL2, POPDC1, PRNP, PROCR, PROM1, PROM2, PTAFR, PTGDR2, PTGER2, PTGER3, PTGFRN, PTGIR, PTK7, PTPRA, PTPRB, PTPRC, PTPRD, PTPRF, PTPRG, PTPRJ, PTPRK, PTPRM, PTPRQ, PTPRS, PTPRZ1, PTTG1IP, PVR, QSOX1, QSOX2, RAET1G, RAMP3, RECK, RELL1, RET, RHBDF2, RNF13, RNF130, RNF149, ROBO1, ROR1, ROR2, RPN1, RPN2, RYK, S1PR1, S1PR2, S1PR3, S1PR4, S1PR5
SCARA5, SCARB1, SCARF2, SCN2B, SCN4B, SCNN1D, SDK1, SDK2, SEL1L, SELL, SELP, SELPLG, SEMA4A, SEMA4B, SEMA4C, SEMA4D, SEMA4F, SEMA4G, SEMA5A, SEMA6B, SEMA7A, SEZ6L2, SGCB, SGCD, SGCE, SGCZ, SIDT2, SIGLEC1, SIGLEC10, SIGLEC12, SIGLEC5, SIGLEC6, SIGLEC7, SIGLEC9, SIRPA, SIRPB1, SIRPG, SLAMF1, SLAMF6, SLAMF7, SLC12A6, SLC12A7, SLC12A9, SLC14A1, SLC22A16, SLC23A2, SLC26A5, SLC29A1, SLC29A2, SLC29A4
SLC2A1, SLC2A4, SLC38A1, SLC39A10, SLC39A14, SLC39A6, SLC3A2, SLC44A1, SLC46A1, SLC4A7, SLC6A6, SLC7A5, SLC8A1, SLC8B1, SLC9A1, SLCO2A1, SLCO3A1, SLCO4A1, SLCO4C1, SLITRK2, SLITRK3, SLITRK4, SLITRK6, SMO, SORCS1, SORCS2, SORL1, SORT1, SPPL2A, SPPL2B, SSR1, SSR2, STAB1, STEAP4, STIM1, STS, SUCNR1, SUCO, SUSD1, SUSD2, SUSD5, SV2A, TACSTD2, TBXA2R, TCTN2, TEK, TENM1, TENM2, TFRC, TGFBR2
TGFBR3, THBD, THSD1, THSD7A, TIE1, TIGIT, TLR1, TLR2, TLR3, TLR4, TM2D1, TM2D3, TM9SF1, TM9SF3, TMCO3, TMED4, TMED7, TMED9, TMEFF1, TMEM131L, TMEM132A, TMEM132E, TMEM231, TMEM25, TMEM87A, TMEM87B, TMEM9, TMIGD2, TMPRSS5, TMX3, TMX4, TNFRSF11A, TNFRSF14, TNFRSF17, TNFRSF1A, TNFRSF21, TNFRSF25, TNFRSF8, TNFRSF9, TNFSF18, TPBG, TRHR, TRIL, TRPV2, TSHR, TTYH2, TTYH3, TXNDC15, TYR, TYRO3
TYRP1, UGT1A9, UGT8, ULBP2, UNC5A, UNC5B, UNC5C, VAMP5, VASN, VCAM1, VIPR1, VNN2, VSIG10, VSIR, VSTM1, VSTM4, ZDHHC5, ZP4